Pathway figure: Novel Role of Metabolism-Associated Molecular Patterns in Sepsis
Paper: The Novel Role of Metabolism-Associated Molecular Patterns in Sepsis. Xin-xu Zhu, et al. Front Cell Infect Microbiol. 2022;12:915099. PMC9202891, F2

Caption: Relationship between HG and sepsis. Sepsis can stimulate the hypothalamus to increase the secretion and release of CRH. Meanwhile, CRH promotes the synthesis and release of ACTH from the pituitary gland, and ACTH in turn stimulates the adrenal cortex to secrete cortisol, which can lead to an increase in blood glucose. Sepsis can also stimulate macrophages to secrete large amounts of IL-6, TNF-α, and other proinflammatory mediators. These proinflammatory mediators can disrupt the signaling of the insulin transduction pathway, and it is a major cause of insulin resistance in the host. Insulin resistance can further exacerbate HG in turning. Glucose is recognized by TLRs in a variety of tissue cells and activates NLRP3 inflammasomes that can cleave pro-caspase-1 into activated caspase-1 to induce inflammation. Activated caspase-1 processes pro-IL-1β and pro-IL-18 to form mature IL-1β and IL-18, promoting the development of inflammation in sepsis. HG, high glucose; CRH, corticotropin-releasing hormone; ACTH, adrenocorticotropic hormone; IL, interleukin; TNF, tumor necrosis factor; TLRs, Toll-like receptors.
